MNXR199377: reaction in the MetaNetX namespace

Reaction: PLP-D-cycloserine aldimine = PLP-D-cycloserine isoxazolidinone
Mass and charge balanced.
Compounds:
- PLP-D-cycloserine aldimine (MNXM1559527; metacycM:CPD-24778), C11H11N3O7P, charge -3, SMILES CC1=C(O)C(/C=N/[C@@H]2CON=C2[O-])=C(COP(=O)([O-])[O-])C=N1
- PLP-D-cycloserine isoxazolidinone (MNXM1559530; metacycM:CPD-24781), C11H11N3O7P, charge -3, SMILES CC1=C(O)C(/C=N/[C@@H]2CO[N-]C2=O)=C(COP(=O)([O-])[O-])C=N1

The same reaction in each source database:
- MetaCyc RXN-22547: PLP-D-cycloserine aldimine <=> PLP-D-cycloserine isoxazolidinone
